Variant: WRAP53 mutation
KEGG variant 55135v1, Homo sapiens
Type: Loss of function
Gene: WRAP53  WD repeat containing antisense to TP53

Variations:
  mutations; OmimVar: 612661

Networks:
  Telomere length regulation (nt06510)

Diseases:
  Dyskeratosis congenita (H00507)

References:
  Zhong F et al. Disruption of telomerase trafficking by TCAB1 mutation causes dyskeratosis congenita. Genes Dev 25:11-6 (2011) PMID:21205863
